Drug: Tisagenlecleucel-T (USAN)
KEGG drug D11386
Also called: Tisagenlecleucel (INN); Kymriah (TN)

[Properties]
Type: Cellular therapy product

[Efficacy]
Antineoplastic, Anti-CD19 CAR-T cell

[Diseases]
B-cell acute lymphoblastic leukemia

[Targets]
CD19

[Pathways of the targets]
Hematopoietic cell lineage (hsa04640)
B cell receptor signaling pathway (hsa04662)

[Classification]
Anatomical Therapeutic Chemical (ATC) classification > L ANTINEOPLASTIC AND IMMUNOMODULATING AGENTS > L01 ANTINEOPLASTIC AGENTS > L01X OTHER ANTINEOPLASTIC AGENTS > L01XL Antineoplastic cell and gene therapy > L01XL04 Tisagenlecleucel
Target-based classification of drugs > Cell surface molecules and ligands > Other cell surface molecules > CD molecules > CD19
New drug approvals in the USA [br08319.html] > Cellular and gene therapy products
New drug approvals in Europe [br08329.html] > European public assessment reports (EPAR) authorised medicine
New drug approvals in Europe [br08329.html] > Cellular and gene therapy products
New drug approvals in Japan [br08318.html] > Cellular and gene therapy products
New drug approvals in the USA, Europe and Japan [br08328.html] > Approval dates by FDA, EMA and PMDA
Pharmacogenomic biomarkers [br08341.html] > Somatic variations in targeted cancer therapies

[Comment]
ATC code: L01XL04
Product: D11386<US>

[Cross-references]
CAS: 1823078-37-0
PubChem: 384585364
